Decreased, Prolactin
Key event 747, AOP-Wiki

Level of organisation: Tissue
Organ: blood
Component: object Prolactin (CHEBI:81580), action decreased
Upstream events: Increase, Dopaminergic activity
Downstream events: Agonism, Estrogen receptor

Part of:
- Increased dopaminergic activity leading to endometrial adenocarcinomas (in Wistar rat) (AOP 112, as key event)